2,4,6-trinitrotoluene degradation (MetaCyc pathway; reactions matched in BKMS-react)

1. NADPH + H+ + 4-nitroso-2,6-dinitrotoluene = NADP+ + 4-hydroxyamino-2,6-dinitrotoluene
   enzyme: NADPH-hemoprotein reductase (EC 1.6.2.4) [Homo sapiens POR; Mus musculus Por; Saccharomyces cerevisiae S288C NCP1; Arabidopsis thaliana ATR1, ATR2; Bacillus subtilis subsp. subtilis str. 168 cypB, cypD]; no enzyme assigned
   note: natural substrates
   ids: MetaCyc RXN-9747; BRENDA BS441728
2. 4-nitroso-2,6-dinitrotoluene + H2O + NADP+ = 2,4,6-trinitrotoluene + NADPH + H+
   enzyme: no enzyme assigned
   note: natural substrates
   ids: MetaCyc RXN-9746
3. 2-hydroxylamino-4,6-dinitrotoluene + oxidized electron carrier = 2-methyl-1,5-dinitro-3-nitrosobenzene + reduced two electron carrier
   enzyme:  (EC 1.7.99)
   note: natural substrates, generic
   ids: MetaCyc RXN-9742
4. UDP-alpha-D-glucose + 2-hydroxylamino-4,6-dinitrotoluene = 2-hydroxylamino-4,6-dinitrotoluene-O-glucoside + UDP + H+
   enzyme:  (EC 2.4.1)
   note: natural substrates
   ids: MetaCyc RXN-9743
5. 2-hydroxylamino-4,6-dinitrotoluene + reduced two electron carrier + H+ = 2-amino-4,6-dinitrotoluene + H2O + oxidized electron carrier
   enzyme:  (EC 1.7.99)
   note: natural substrates, generic
   ids: MetaCyc RXN-9744
6. UDP-alpha-D-glucose + 2-hydroxylamino-4,6-dinitrotoluene = 2-hydroxylamino-4,6-dinitrotoluene-C3-glucoside + UDP + H+
   enzyme:  (EC 2.4.1)
   note: natural substrates
   ids: MetaCyc RXN-9752
7. UDP-alpha-D-glucose + 2-amino-4,6-dinitrotoluene = 2-amino-4,6-dinitrotoluene glucoside + UDP + H+
   enzyme:  (EC 2.4.1)
   note: natural substrates
   ids: MetaCyc RXN-9745
8. UDP-alpha-D-glucose + 4-hydroxylamino-2,6-dinitrotoluene = 4-hydroxylamino-2,6-dinitrotoluene-O-glucoside + UDP + H+
   enzyme:  (EC 2.4.1)
   note: natural substrates
   ids: MetaCyc RXN-9748
9. UDP-alpha-D-glucose + 4-hydroxylamino-2,6-dinitrotoluene = 4-hydroxylamino-2,6-dinitrotoluene 3C-glucoside + UDP + H2O
   enzyme:  (EC 2.4.1)
   note: natural substrates
   ids: MetaCyc RXN-9749
10. UDP-alpha-D-glucose + 4-amino-2,6-dinitrotoluene = 4-amino-2,6-dinitrotoluene glucoside + UDP + H+
   enzyme:  (EC 2.4.1)
   note: natural substrates
   ids: MetaCyc RXN-9751
11. 4-hydroxylamino-2,6-dinitrotoluene + reduced two electron carrier + H+ = 4-amino-2,6-dinitrotoluene + H2O + oxidized electron carrier
   enzyme:  (EC 1.7.99)
   note: natural substrates, generic
   ids: MetaCyc RXN-9750
12. 2,4,6-trinitrotoluene + reduced two electron carrier = 2-methyl-1,5-dinitro-3-nitrosobenzene + H2O + oxidized electron carrier
   enzyme:  (EC 1.7.99)
   note: natural substrates, generic
   ids: MetaCyc RXN-9741
Gene names in square brackets are Swiss-Prot proteins with that EC number.